Organism: Homo sapiens
Source: Surfaceome, subclasses

Members (16):
EGF, LDLR, LRP1, LRP10, LRP11, LRP12, LRP1B, LRP2, LRP3, LRP4, LRP5, LRP6, LRP8, MALRD1, SORL1, VLDLR

Category: LDLR;Other_receptors